Pathway figure: Oral Microbiota-Driven Cell Migration in Carcinogenesis and Metastasis
Paper: Oral Microbiota-Driven Cell Migration in Carcinogenesis and Metastasis. Huimin Bai, et al. Front Cell Infect Microbiol. 2022;12:864479. PMC9103474, F2
Candidate Homo sapiens genes, from OCR of the figure and alias matching: ZEB1, EGF, GSK3B, ZEB2, CDH1, STAT3, JAG1, CCAT1, GAS6, NNMT, CTNNB1, OLFM4, PTEN, RGCC, NLK

Caption: Oral microbiota guide epithelial-mesenchymal transition of normal epithelial cells. EMT-associated transcription factors (Zeb1, Zeb2, Slug, Snail, Jag1, Notch, Twist, OLFM4 and RGCC) can induce epithelial cells to undergo partial or complete mesenchymal transformation by downregulating epithelial markers (such as E-cadherin) and upregulating mesenchymal markers (MMP and Vimentin). P. gingivalis and F. nucleatum enhance the expression of EMT-associated transcription factors through diverse pathways: (1) the phosphorylation of GSK‐3β, EGF, TNF-α and TGF-β1; (2) the activation of the IL-6/STAT3 pathway; (3) the upregulation of NNMT, CCAT1 and GAS6;(4) the nuclear translocation of β-catenin and further activation TCF/LEF promoter elements; (5) the activation of PTEN; and (6) the upregulation of FOXO1 S. gordonii can resist EMT-associated factor induction by P. gingivalis by suppressing FOXO1 and activating the TAK1-NLK negative regulatory pathway.
